MNXR144368: ribonucleoside-triphosphate reductase (thioredoxin)

Reaction: dihydrolipoic acid + CDP = (R)-lipoate + dCDP + H2O
Not balanced or not checked.
Compounds:
- dihydrolipoic acid (MNXM1370824; chebi:18047), C8H16O2S2, charge 0, SMILES O=C(O)CCCCC(S)CCS
- CDP (named as in the source reaction)
- (R)-lipoate (MNXM1371179; chebi:83088), C8H13O2S2, charge -1, SMILES O=C([O-])CCCC[C@@H]1CCSS1
- dCDP (MNXM411; chebi:58593), C9H12N3O10P2, charge -3, SMILES NC1=NC(=O)N([C@H]2C[C@H](O)[C@@H](COP(=O)([O-])OP(=O)([O-])[O-])O2)C=C1
- H2O (WATER; mnx:WATER), H2O, charge 0, SMILES [H]O[H]
EC numbers: 1.17.4.2 (ribonucleoside-triphosphate reductase (thioredoxin))

The same reaction in each source database:
- SABIO-RK 12146: CDP + Dihydrolipoate = H2O + dCDP + Lipoate
